Caption: Fatty acid synthesis and metabolism pathway predicted in polluted soil sample based on KEEG analysis. Pink colors indicate formation of compounds within the reactions and green labels indicates presence of genes detected in metagenomic reads
Paper: Response and resilience of soil microbial communities inhabiting in edible oil stress/contamination from industrial estates. Vrutika Patel, et al. BMC Microbiol. 2016;16:50. PMC4802719, F7
Pathway figure: Fatty acid synthesis and metabolism pathway predicted in polluted soil sample based on KEEG analysis
